MNXR196763: reaction in the MetaNetX namespace

Reaction: 8-oxo-dGTP + 2 H2O = 8-oxo-dGMP + 2 H(+) + 2 phosphate
Mass and charge balanced.

The same reaction in each source database:
- MetaCyc RXN-14205: 8-oxo-dGTP + 2 H2O => 8-oxo-dGMP + 2 phosphate + 2 H+
- Rhea 64976: 8-oxo-dGTP + 2 H2O = 8-oxo-dGMP + 2 phosphate + 2 H(+)
